MNXR119328: UDP-4-amino-4,6-dideoxy-N-acetyl-beta-L-altrosamine transaminase

Reaction: UDP-2-acetamido-4-amino-2,4,6-trideoxy-alpha-D-galactose (MNXM1100749) + 2-oxoglutarate (MNXM1368744) = L-glutamate (MNXM741173) + UDP-2-acetamido-2,6-dideoxy-alpha-D-xylo-hex-4-ulose (MNXM741286)
Mass and charge balanced.
EC numbers: 2.6.1.92 (UDP-4-amino-4,6-dideoxy-N-acetyl-beta-L-altrosamine transaminase)

The same reaction in each source database:
- MetaCyc RXN-15376: UDP-2-acetamido-4-amino-2,4,6-trideoxy-alpha-D-galactose + 2-oxoglutarate <=> UDP-2-acetamido-2,6-dideoxy-alpha-D-xylo-hex-4-ulose + L-glutamate
- Rhea 82315: UDP-2-acetamido-4-amino-2,4,6-trideoxy-alpha-D-galactose + 2-oxoglutarate = UDP-2-acetamido-2,6-dideoxy-alpha-D-xylo-hex-4-ulose + L-glutamate
- ModelSEED rxn47159: 2-Oxoglutarate + UDP-2-acetamido-4-amino-2,4,6-trideoxy-alpha-D-galactose = L-Glutamate + UDP-2-acetamido-2,6-dideoxy-alpha-D-xylo-4-hexulose
